7alpha,25-Dihydroxycholesterol (cpd11200) in ModelSEED biochemistry

formula C27H46O3, charge 0, mass 418.0; SMILES C[C@H](CCCC(C)(C)O)[C@H]1CC[C@H]2[C@@H]3[C@H](O)C=C4C[C@@H](O)CC[C@]4(C)[C@H]3CC[C@]12C; InChIKey BQMSKLCEWBSPPY-IKVTXIKFSA-N

Synonyms: 3beta,7alpha,25-Trihydroxycholest-5-ene; 5-Cholesten-3beta,7alpha,25-triol; Cholest-5-ene-3beta,7alpha,25-triol; cholest-5-ene-3beta,7alpha,25-triol

KEGG C15520; MetaCyc CPD-7286; ChEBI 37623; BiGG xoltri25

Formed in:
- NADPH + O2 + H+ + 25-Hydroxycholesterol => H2O + NADP + 7alpha,25-Dihydroxycholesterol (rxn04988, EC 1.14.13.100)
- O2 + 25-Hydroxycholesterol + Reduced flavin <=> H2O + H+ + 7alpha,25-Dihydroxycholesterol + Flavin (rxn40566, EC 1.14.14.29)
- O2 + 25-Hydroxycholesterol + reduced [NADPH--hemoprotein reductase] <=> H2O + H+ + 7alpha,25-Dihydroxycholesterol + oxidized [NADPH--hemoprotein reductase] (rxn49614)
Consumed in:
- NAD + 7alpha,25-Dihydroxycholesterol <=> NADH + H+ + 7alpha,25-Dihydroxy-4-cholesten-3-one (rxn13980, EC 1.1.1.181)